Wnt signaling pathway
Signed signalling graph, receptors to effectors. Organism: Homo sapiens.
Genes (135): APC, APC2, AXIN1, AXIN2, BAMBI, BTRC, CAMK2A, CAMK2B, CAMK2D, CAMK2G, CCND1, CCND2, CCND3, CER1, CHD8, CREBBP, CSNK1A1, CSNK1A1L, CSNK2A1, CSNK2A2, CSNK2A3, CSNK2B, CTBP1, CTBP2, CTNNB1, CTNNBIP1, CXXC4, DAAM1, DAAM2, DKK1, DKK2, DKK4, DVL1, DVL2, DVL3, EP300, FBXW11, FOSL1, FRAT1, FRAT2, FZD1, FZD10, FZD2, FZD3, FZD4, FZD5, FZD6, FZD7, FZD8, FZD9, GSK3B, INVS, JUN, LEF1, LRP5, LRP6, MAP3K7, MAPK10, MAPK8, MAPK9, MMP7, MYC, NFATC1, NFATC2, NFATC3, NFATC4, NKD1, NKD2, NLK, NOTUM, PLCB1, PLCB2, PLCB3, PLCB4, PORCN, PPARD, PPP3CA, PPP3CB, PPP3CC, PPP3R1, PPP3R2, PRICKLE1, PRICKLE2, PRKACA, PRKACB, PRKACG, PRKCA, PRKCB, PRKCG, PSEN1, RAC1, RAC2, RAC3, RHOA, ROCK2, RUVBL1, SENP2, SERPINF1, SFRP1, SFRP2, SFRP4, SFRP5, SIAH1, SMAD4, SOST, SOX17, TBL1X, TBL1XR1, TBL1Y, TCF7, TCF7L1, TCF7L2, TP53, VANGL1, VANGL2, WIF1, WNT1, WNT10A, WNT10B, WNT11, WNT16, WNT2, WNT2B, WNT3, WNT3A, WNT4, WNT5A, WNT5B, WNT6, WNT7A, WNT7B, WNT8A, WNT8B, WNT9A, WNT9B

NKD1 (any of NKD1, NKD2) activates (+) DAAM1 DVL1; DVL1 VANGL2 PRICKLE1; DVL1 INVS
NKD1 (any of NKD1, NKD2) inhibits (-) AXIN1 DVL1 APC2; FRAT1 DVL1; DVL1 CSNK2A1
BAMBI activates (+) AXIN1 DVL1 APC2; FRAT1 DVL1; DVL1 CSNK2A1; LRP6 FZD10
RHOA activates (+) MAPK8; ROCK2; DAAM1 DVL1
ROCK2 activates (+) Biological rhythms
PRKACA PSEN1 (any of PRKACA, PRKACB, PRKACG, PSEN1) activates (+) RUVBL1 CTNNB1; CSNK1A1L AXIN1 CTNNB1
PRKACA PSEN1 (any of PRKACA, PRKACB, PRKACG, PSEN1) inhibits (-) GSK3B
SENP2 inhibits (-) AXIN1 DVL1 APC2; FRAT1 DVL1; DVL1 CSNK2A1
CXXC4 inhibits (-) AXIN1 DVL1 APC2; FRAT1 DVL1; DVL1 CSNK2A1
CHD8 inhibits (-) RUVBL1 CTNNB1; CSNK1A1L AXIN1 CTNNB1
CTNNBIP1 inhibits (-) RUVBL1 CTNNB1; CSNK1A1L AXIN1 CTNNB1
FBXW11 (any of FBXW11, BTRC) inhibits (-) RUVBL1 CTNNB1; CSNK1A1L AXIN1 CTNNB1
TBL1X APC2 (any of TBL1X, TBL1XR1, TBL1Y, APC2, APC) inhibits (-) RUVBL1 CTNNB1; CSNK1A1L AXIN1 CTNNB1
SFRP1 (any of SFRP1, SFRP2, SFRP4, SFRP5) inhibits (-) LRP6 FZD10; WNT16
WNT5A (any of WNT5A, WNT5B) activates (+) FZD10
FZD10 (any of FZD10, FZD2, FZD5, FZD3, FZD1, FZD4, FZD6, FZD7, FZD8, FZD9) activates (+) PLCB1
PLCB1 (any of PLCB1, PLCB2, PLCB3, PLCB4) activates (+) PRKCA; PPP3CA; CAMK2A
CAMK2A (any of CAMK2A, CAMK2B, CAMK2D, CAMK2G) activates (+) Differentiation
PPP3CA (any of PPP3CA, PPP3CB, PPP3CC, PPP3R1, PPP3R2) activates (+) NFATC1
NFATC1 (any of NFATC1, NFATC2, NFATC3, NFATC4) activates (+) Transcription regulation / Differentiation
PRKCA (any of PRKCA, PRKCB, PRKCG) activates (+) Apoptosis / Transcription regulation / Biological rhythms
WNT11 activates (+) FZD10
FZD10 (any of FZD10, FZD2, FZD5, FZD3, FZD1, FZD4, FZD6, FZD7, FZD8, FZD9) activates (+) DAAM1 DVL1; DVL1 VANGL2 PRICKLE1; DVL1 INVS
DVL1 INVS (any of DVL1, DVL2, DVL3, INVS) activates (+) RAC1
DVL1 VANGL2 PRICKLE1 (any of DVL1, DVL2, DVL3, VANGL2, VANGL1, PRICKLE1, PRICKLE2) activates (+) RAC1
DAAM1 DVL1 (any of DAAM1, DAAM2, DVL1, DVL2, DVL3) activates (+) RAC1
RAC1 (any of RAC1, RAC2, RAC3) activates (+) MAPK8
MAPK8 (any of MAPK8, MAPK9, MAPK10) activates (+) Biological rhythms
CTBP1 (any of CTBP1, CTBP2) inhibits (-) LEF1 CREBBP
SOX17 inhibits (-) LEF1 CREBBP
SMAD4 activates (+) LEF1 CREBBP
MAP3K7 activates (+) NLK
NLK inhibits (-) LEF1 CREBBP
TP53 activates (+) SIAH1
SIAH1 activates (+) Differentiation
DKK1 (any of DKK1, DKK4, DKK2) inhibits (-) LRP6 FZD10
WIF1 inhibits (-) WNT16
CER1 inhibits (-) WNT16
PORCN activates (+) WNT16
SOST inhibits (-) LRP6 FZD10
SERPINF1 inhibits (-) LRP6 FZD10
NOTUM inhibits (-) WNT16
WNT16 (any of WNT16, WNT4, WNT1, WNT2, WNT3, WNT5A, WNT6, WNT7A, WNT7B, WNT8A, WNT8B, WNT10B, WNT11, WNT2B, WNT9A, WNT9B, WNT10A, WNT5B, WNT3A) activates (+) LRP6 FZD10
LRP6 FZD10 (any of LRP6, LRP5, FZD10, FZD2, FZD5, FZD3, FZD1, FZD4, FZD6, FZD7, FZD8, FZD9) activates (+) AXIN1 DVL1 APC2; FRAT1 DVL1; DVL1 CSNK2A1
DVL1 CSNK2A1 (any of DVL1, DVL2, DVL3, CSNK2A1, CSNK2A2, CSNK2B, CSNK2A3) inhibits (-) GSK3B
FRAT1 DVL1 (any of FRAT1, FRAT2, DVL1, DVL2, DVL3) inhibits (-) GSK3B
AXIN1 DVL1 APC2 (any of AXIN1, AXIN2, DVL1, DVL2, DVL3, APC2, APC) inhibits (-) GSK3B
GSK3B inhibits (-) RUVBL1 CTNNB1; CSNK1A1L AXIN1 CTNNB1
CSNK1A1L AXIN1 CTNNB1 (any of CSNK1A1L, CSNK1A1, AXIN1, AXIN2, CTNNB1) activates (+) LEF1 CREBBP
RUVBL1 CTNNB1 activates (+) LEF1 CREBBP
LEF1 CREBBP (any of LEF1, TCF7, TCF7L2, TCF7L1, CREBBP, EP300) activates (+) MMP7; PPARD; CCND1; FOSL1; JUN; MYC
MYC activates (+) Transcription regulation
JUN activates (+) Transcription regulation
CCND1 (any of CCND1, CCND2, CCND3) activates (+) Cell division
PPARD activates (+) Transcription regulation
MMP7 activates (+) Collagen degradation